RHEA:43220: 16S rRNA (guanine(1516)-N(2))-methyltransferase

Enzyme classification: EC 2.1.1.242, 16S rRNA (guanine(1516)-N(2))-methyltransferase
Equation: guanosine(1516) in 16S rRNA + S-adenosyl-L-methionine = N(2)-methylguanosine(1516) in 16S rRNA + S-adenosyl-L-homocysteine + H(+)
Participants:
- guanosine(1516) in 16S rRNA: GENERIC:10412; reactive part GMP residue (CHEBI:74269, position 1516)
- S-adenosyl-L-methionine [S-adenosyl-L-methionine zwitterion]: CHEBI:59789; formula C15H23N6O5S, charge 1; SMILES C[S+](CC[C@H]([NH3+])C(=O)[O-])C[C@H]1O[C@@H](n2cnc3c(N)ncnc32)[C@H](O)[C@@H]1O
- N(2)-methylguanosine(1516) in 16S rRNA: GENERIC:10413; reactive part N(2)-methylguanosine 5'-monophosphate residue (CHEBI:74481, position 1516)
- S-adenosyl-L-homocysteine [S-adenosyl-L-homocysteine zwitterion]: CHEBI:57856; formula C14H20N6O5S, charge 0; SMILES Nc1ncnc2c1ncn2[C@@H]1O[C@H](CSCC[C@H]([NH3+])C(=O)[O-])[C@@H](O)[C@H]1O
- H(+) [hydron]: CHEBI:15378; formula H, charge 1; SMILES [H+]
Reaction SMILES (left to right): *O[C@H]1[C@@H](O)[C@H](N2C=NC3=C2N=C(N)NC3=O)O[C@@H]1COP(*)(=O)[O-].C[S+](CC[C@H]([NH3+])C(=O)[O-])C[C@H]1O[C@@H](N2C=NC3=C2N=CN=C3N)[C@H](O)[C@@H]1O>>*O[C@H]1[C@@H](O)[C@H](N2C=NC3=C2N=C(NC)NC3=O)O[C@@H]1COP(*)(=O)[O-].NC1=NC=NC2=C1N=CN2[C@@H]1O[C@H](CSCC[C@H]([NH3+])C(=O)[O-])[C@@H](O)[C@H]1O.[H+]
Status: approved, chemically balanced.
Gene Ontology function: GO:0036308 16S rRNA (guanine(1516)-N(2))-methyltransferase activity
Cross-references: EcoCyc RXN0-6731; MetaCyc RXN0-6731

Enzymes curated in Swiss-Prot (196 proteins, 196 organisms):
- Escherichia coli (strain K12): rsmJ, Ribosomal RNA small subunit methyltransferase J (P68567; experimental; PMID:22079366)
- Acinetobacter baumannii (strain AB0057): rsmJ, Ribosomal RNA small subunit methyltransferase J (B7I6D7; by sequence model)
- Acinetobacter baumannii (strain ACICU): rsmJ, Ribosomal RNA small subunit methyltransferase J (B2HTX7; by sequence model)
- Acinetobacter baumannii (strain ATCC 17978 / DSM 105126 / CIP 53.77 / LMG 1025 / NCDC KC755 / 5377): rsmJ, Ribosomal RNA small subunit methyltransferase J (A3M2K0; by sequence model)
- Acinetobacter baumannii (strain AYE): rsmJ, Ribosomal RNA small subunit methyltransferase J (B0V7R3; by sequence model)
- Acinetobacter baumannii (strain SDF): rsmJ, Ribosomal RNA small subunit methyltransferase J (B0VUQ6; by sequence model)
- Acinetobacter baylyi (strain ATCC 33305 / BD413 / ADP1): rsmJ, Ribosomal RNA small subunit methyltransferase J (Q6FEB3; by sequence model)
- Actinobacillus pleuropneumoniae serotype 3 (strain JL03): rsmJ, Ribosomal RNA small subunit methyltransferase J (B0BTF1; by sequence model)
- Actinobacillus pleuropneumoniae serotype 5b (strain L20): rsmJ, Ribosomal RNA small subunit methyltransferase J (A3N3G7; by sequence model)
- Actinobacillus pleuropneumoniae serotype 7 (strain AP76): rsmJ, Ribosomal RNA small subunit methyltransferase J (B3GZC5; by sequence model)
- Actinobacillus succinogenes (strain ATCC 55618 / DSM 22257 / CCUG 43843 / 130Z): rsmJ, Ribosomal RNA small subunit methyltransferase J (A6VLG0; by sequence model)
- Aeromonas hydrophila subsp. hydrophila (strain ATCC 7966 / DSM 30187 / BCRC 13018 / CCUG 14551 / JCM 1027 / KCTC 2358 / NCIMB 9240 / NCTC 8049): rsmJ, Ribosomal RNA small subunit methyltransferase J (A0KEG6; by sequence model)
- Aeromonas salmonicida (strain A449): rsmJ, Ribosomal RNA small subunit methyltransferase J (A4STK0; by sequence model)
- Agrobacterium fabrum (strain C58 / ATCC 33970) (Agrobacterium tumefaciens (strain C58)): rsmJ, Ribosomal RNA small subunit methyltransferase J (Q8U8Q0; by sequence model)
- Alcanivorax borkumensis (strain ATCC 700651 / DSM 11573 / NCIMB 13689 / SK2): rsmJ, Ribosomal RNA small subunit methyltransferase J (Q0VQG9; by sequence model)
- Aliivibrio fischeri (strain ATCC 700601 / ES114) (Vibrio fischeri): rsmJ, Ribosomal RNA small subunit methyltransferase J (Q5E8R9; by sequence model)
- Aliivibrio fischeri (strain MJ11) (Vibrio fischeri): rsmJ, Ribosomal RNA small subunit methyltransferase J (B5FFB3; by sequence model)
- Aliivibrio salmonicida (strain LFI1238) (Vibrio salmonicida (strain LFI1238)): rsmJ, Ribosomal RNA small subunit methyltransferase J (B6EGR4; by sequence model)
- Alkalilimnicola ehrlichii (strain ATCC BAA-1101 / DSM 17681 / MLHE-1): rsmJ, Ribosomal RNA small subunit methyltransferase J (Q0A6F5; by sequence model)
- Alteromonas mediterranea (strain DSM 17117 / CIP 110805 / LMG 28347 / Deep ecotype): rsmJ, Ribosomal RNA small subunit methyltransferase J (B4S2X7; by sequence model)
- Azotobacter vinelandii (strain DJ / ATCC BAA-1303): rsmJ, Ribosomal RNA small subunit methyltransferase J (C1DSX1; by sequence model)
- Bdellovibrio bacteriovorus (strain ATCC 15356 / DSM 50701 / NCIMB 9529 / HD100): rsmJ, Ribosomal RNA small subunit methyltransferase J (Q6MQB7; by sequence model)
- Brucella anthropi (strain ATCC 49188 / DSM 6882 / CCUG 24695 / JCM 21032 / LMG 3331 / NBRC 15819 / NCTC 12168 / Alc 37) (Ochrobactrum anthropi): rsmJ, Ribosomal RNA small subunit methyltransferase J (A6WXR2; by sequence model)
- Buchnera aphidicola subsp. Acyrthosiphon pisum (strain 5A): rsmJ, Ribosomal RNA small subunit methyltransferase J (B8D8E9; by sequence model)
- Buchnera aphidicola subsp. Acyrthosiphon pisum (strain APS) (Acyrthosiphon pisum symbiotic bacterium): rsmJ, Ribosomal RNA small subunit methyltransferase J (P57646; by sequence model)
- Buchnera aphidicola subsp. Acyrthosiphon pisum (strain Tuc7): rsmJ, Ribosomal RNA small subunit methyltransferase J (B8D8A6; by sequence model)
- Buchnera aphidicola subsp. Schizaphis graminum (strain Sg): rsmJ, Ribosomal RNA small subunit methyltransferase J (Q8K904; by sequence model)
- Cellvibrio japonicus (strain Ueda107) (Pseudomonas fluorescens subsp. cellulosa): rsmJ, Ribosomal RNA small subunit methyltransferase J (B3PLF9; by sequence model)
- Chromobacterium violaceum (strain ATCC 12472 / DSM 30191 / JCM 1249 / CCUG 213 / NBRC 12614 / NCIMB 9131 / NCTC 9757 / MK): rsmJ, Ribosomal RNA small subunit methyltransferase J (Q7P0V2; by sequence model)
- Chromohalobacter israelensis (strain ATCC BAA-138 / DSM 3043 / CIP 106854 / NCIMB 13768 / 1H11) (Chromohalobacter salexigens): rsmJ, Ribosomal RNA small subunit methyltransferase J (Q1QZ91; by sequence model)
- Citrobacter koseri (strain ATCC BAA-895 / CDC 4225-83 / SGSC4696): rsmJ, Ribosomal RNA small subunit methyltransferase J (A8AR83; by sequence model)
- Colwellia psychrerythraea (strain 34H / ATCC BAA-681) (Vibrio psychroerythus): rsmJ, Ribosomal RNA small subunit methyltransferase J (Q48AK7; by sequence model)
- Coxiella burnetii (strain CbuG_Q212) (Coxiella burnetii (strain Q212)): rsmJ, Ribosomal RNA small subunit methyltransferase J (B6J3G6; by sequence model)
- Coxiella burnetii (strain CbuK_Q154) (Coxiella burnetii (strain Q154)): rsmJ, Ribosomal RNA small subunit methyltransferase J (B6J489; by sequence model)
- Coxiella burnetii (strain Dugway 5J108-111): rsmJ, Ribosomal RNA small subunit methyltransferase J (A9KB94; by sequence model)
- Coxiella burnetii (strain RSA 331 / Henzerling II): rsmJ, Ribosomal RNA small subunit methyltransferase J (A9NAW7; by sequence model)
- Coxiella burnetii (strain RSA 493 / Nine Mile phase I): rsmJ, Ribosomal RNA small subunit methyltransferase J (Q83AK9; by sequence model)
- Cronobacter sakazakii (strain ATCC BAA-894) (Enterobacter sakazakii): rsmJ, Ribosomal RNA small subunit methyltransferase J (A7MKM8; by sequence model)
- Dechloromonas aromatica (strain RCB): rsmJ, Ribosomal RNA small subunit methyltransferase J (Q47IZ2; by sequence model)
- Desulfotalea psychrophila (strain LSv54 / DSM 12343): rsmJ, Ribosomal RNA small subunit methyltransferase J (Q6AL31; by sequence model)
- Dichelobacter nodosus (strain VCS1703A): rsmJ, Ribosomal RNA small subunit methyltransferase J (A5EWT6; by sequence model)
- Ectopseudomonas mendocina (strain ymp) (Pseudomonas mendocina): rsmJ, Ribosomal RNA small subunit methyltransferase J (A4XXN9; by sequence model)
- Edwardsiella ictaluri (strain 93-146): rsmJ, Ribosomal RNA small subunit methyltransferase J (C5BB22; by sequence model)
- Enterobacter sp. (strain 638): rsmJ, Ribosomal RNA small subunit methyltransferase J (A4WFT5; by sequence model)
- Erwinia tasmaniensis (strain DSM 17950 / CFBP 7177 / CIP 109463 / NCPPB 4357 / Et1/99): rsmJ, Ribosomal RNA small subunit methyltransferase J (B2VHE7; by sequence model)
- Escherichia coli (strain 55989 / EAEC): rsmJ, Ribosomal RNA small subunit methyltransferase J (B7L5X8; by sequence model)
- Escherichia coli (strain ATCC 8739 / DSM 1576 / NBRC 3972 / NCIMB 8545 / WDCM 00012 / Crooks): rsmJ, Ribosomal RNA small subunit methyltransferase J (B1J0D5; by sequence model)
- Escherichia coli (strain K12 / DH10B): rsmJ, Ribosomal RNA small subunit methyltransferase J (B1X7V2; by sequence model)
- Escherichia coli (strain K12 / MC4100 / BW2952): rsmJ, Ribosomal RNA small subunit methyltransferase J (C4ZW44; by sequence model)
- Escherichia coli (strain SE11): rsmJ, Ribosomal RNA small subunit methyltransferase J (B6I359; by sequence model)
- Escherichia coli (strain SMS-3-5 / SECEC): rsmJ, Ribosomal RNA small subunit methyltransferase J (B1LIG5; by sequence model)
- Escherichia coli (strain UTI89 / UPEC): rsmJ, Ribosomal RNA small subunit methyltransferase J (Q1R5B9; by sequence model)
- Escherichia coli O127:H6 (strain E2348/69 / EPEC): rsmJ, Ribosomal RNA small subunit methyltransferase J (B7UL45; by sequence model)
- Escherichia coli O139:H28 (strain E24377A / ETEC): rsmJ, Ribosomal RNA small subunit methyltransferase J (A7ZT33; by sequence model)
- Escherichia coli O157:H7: rsmJ, Ribosomal RNA small subunit methyltransferase J (P68568; by sequence model)
- Escherichia coli O157:H7 (strain EC4115 / EHEC): rsmJ, Ribosomal RNA small subunit methyltransferase J (B5YUS8; by sequence model)
- Escherichia coli O17:K52:H18 (strain UMN026 / ExPEC): rsmJ, Ribosomal RNA small subunit methyltransferase J (B7NEC8; by sequence model)
- Escherichia coli O1:K1 / APEC: rsmJ, Ribosomal RNA small subunit methyltransferase J (A1AH34; by sequence model)
- Escherichia coli O45:K1 (strain S88 / ExPEC): rsmJ, Ribosomal RNA small subunit methyltransferase J (B7MEJ2; by sequence model)
- Escherichia coli O6:H1 (strain CFT073 / ATCC 700928 / UPEC): rsmJ, Ribosomal RNA small subunit methyltransferase J (Q8FCL1; by sequence model)
- Escherichia coli O6:K15:H31 (strain 536 / UPEC): rsmJ, Ribosomal RNA small subunit methyltransferase J (Q0TBW6; by sequence model)
- Escherichia coli O7:K1 (strain IAI39 / ExPEC): rsmJ, Ribosomal RNA small subunit methyltransferase J (B7NNB9; by sequence model)
- Escherichia coli O8 (strain IAI1): rsmJ, Ribosomal RNA small subunit methyltransferase J (B7M2Q7; by sequence model)
- Escherichia coli O81 (strain ED1a): rsmJ, Ribosomal RNA small subunit methyltransferase J (B7N1D6; by sequence model)
- Escherichia coli O9:H4 (strain HS): rsmJ, Ribosomal RNA small subunit methyltransferase J (A8A5V4; by sequence model)
- Escherichia fergusonii (strain ATCC 35469 / DSM 13698 / CCUG 18766 / IAM 14443 / JCM 21226 / LMG 7866 / NBRC 102419 / NCTC 12128 / CDC 0568-73): rsmJ, Ribosomal RNA small subunit methyltransferase J (B7LSX8; by sequence model)
- Francisella philomiragia subsp. philomiragia (strain ATCC 25017 / CCUG 19701 / FSC 153 / O#319-036): rsmJ, Ribosomal RNA small subunit methyltransferase J (B0TX95; by sequence model)
- Francisella tularensis subsp. holarctica (strain FTNF002-00 / FTA): rsmJ, Ribosomal RNA small subunit methyltransferase J (A7N9Y1; by sequence model)
- Francisella tularensis subsp. holarctica (strain LVS): rsmJ, Ribosomal RNA small subunit methyltransferase J (Q2A5B9; by sequence model)
- Francisella tularensis subsp. holarctica (strain OSU18): rsmJ, Ribosomal RNA small subunit methyltransferase J (Q0BNN3; by sequence model)
- Francisella tularensis subsp. mediasiatica (strain FSC147): rsmJ, Ribosomal RNA small subunit methyltransferase J (B2SEQ2; by sequence model)
- Francisella tularensis subsp. novicida (strain ATCC 15482 / CCUG 33449 / U112): rsmJ, Ribosomal RNA small subunit methyltransferase J (A0Q814; by sequence model)
- Francisella tularensis subsp. tularensis (strain FSC 198): rsmJ, Ribosomal RNA small subunit methyltransferase J (Q14GA7; by sequence model)
- Francisella tularensis subsp. tularensis (strain SCHU S4 / Schu 4): rsmJ, Ribosomal RNA small subunit methyltransferase J (Q5NEV4; by sequence model)
- Francisella tularensis subsp. tularensis (strain WY96-3418): rsmJ, Ribosomal RNA small subunit methyltransferase J (A4IXK7; by sequence model)
- Glaesserella parasuis serovar 5 (strain SH0165) (Haemophilus parasuis): rsmJ, Ribosomal RNA small subunit methyltransferase J (B8F6M3; by sequence model)
- Haemophilus ducreyi (strain 35000HP / ATCC 700724): rsmJ, Ribosomal RNA small subunit methyltransferase J (Q7VNB5; by sequence model)
- Haemophilus influenzae (strain 86-028NP): rsmJ, Ribosomal RNA small subunit methyltransferase J (Q4QM52; by sequence model)
- Haemophilus influenzae (strain ATCC 51907 / DSM 11121 / KW20 / Rd): rsmJ, Ribosomal RNA small subunit methyltransferase J (P44901; by sequence model)
- Haemophilus influenzae (strain PittEE): rsmJ, Ribosomal RNA small subunit methyltransferase J (A5UDM5; by sequence model)
- Haemophilus influenzae (strain PittGG): rsmJ, Ribosomal RNA small subunit methyltransferase J (A5UHZ6; by sequence model)
- Hahella chejuensis (strain KCTC 2396): rsmJ, Ribosomal RNA small subunit methyltransferase J (Q2SL17; by sequence model)
- Halorhodospira halophila (strain DSM 244 / SL1) (Ectothiorhodospira halophila (strain DSM 244 / SL1)): rsmJ, Ribosomal RNA small subunit methyltransferase J (A1WYS6; by sequence model)
- Histophilus somni (strain 129Pt) (Haemophilus somnus): rsmJ, Ribosomal RNA small subunit methyltransferase J (Q0I1I8; by sequence model)
- Histophilus somni (strain 2336) (Haemophilus somnus): rsmJ, Ribosomal RNA small subunit methyltransferase J (B0UVN8; by sequence model)
- Hydrogenovibrio crunogenus (strain DSM 25203 / XCL-2) (Thiomicrospira crunogena): rsmJ, Ribosomal RNA small subunit methyltransferase J (Q31E43; by sequence model)
- Idiomarina loihiensis (strain ATCC BAA-735 / DSM 15497 / L2-TR): rsmJ, Ribosomal RNA small subunit methyltransferase J (Q5QV55; by sequence model)
- Klebsiella pneumoniae subsp. pneumoniae (strain ATCC 700721 / MGH 78578): rsmJ, Ribosomal RNA small subunit methyltransferase J (A6TFB5; by sequence model)
- Klebsiella variicola (strain 342) (Klebsiella pneumoniae): rsmJ, Ribosomal RNA small subunit methyltransferase J (B5XN47; by sequence model)
- Laribacter hongkongensis (strain HLHK9): rsmJ, Ribosomal RNA small subunit methyltransferase J (C1DD01; by sequence model)
- Legionella pneumophila (strain Corby): rsmJ, Ribosomal RNA small subunit methyltransferase J (A5ICZ5; by sequence model)
- Legionella pneumophila (strain Lens): rsmJ, Ribosomal RNA small subunit methyltransferase J (Q5WVL3; by sequence model)
- Legionella pneumophila (strain Paris): rsmJ, Ribosomal RNA small subunit methyltransferase J (Q5X479; by sequence model)
- Legionella pneumophila subsp. pneumophila (strain Philadelphia 1 / ATCC 33152 / DSM 7513): rsmJ, Ribosomal RNA small subunit methyltransferase J (Q5ZUG1; by sequence model)
- Magnetococcus marinus (strain ATCC BAA-1437 / JCM 17883 / MC-1): rsmJ, Ribosomal RNA small subunit methyltransferase J (A0L8U7; by sequence model)
- Mannheimia succiniciproducens (strain KCTC 0769BP / MBEL55E): rsmJ, Ribosomal RNA small subunit methyltransferase J (Q65PY5; by sequence model)
- Marinobacter nauticus (strain ATCC 700491 / DSM 11845 / VT8) (Marinobacter aquaeolei): rsmJ, Ribosomal RNA small subunit methyltransferase J (A1U2T9; by sequence model)
- Marinomonas sp. (strain MWYL1): rsmJ, Ribosomal RNA small subunit methyltransferase J (A6VUQ9; by sequence model)
- Neisseria gonorrhoeae: rsmJ, Ribosomal RNA small subunit methyltransferase J (P72077; by sequence model)
- Neisseria gonorrhoeae (strain ATCC 700825 / FA 1090): rsmJ, Ribosomal RNA small subunit methyltransferase J (Q5F7B7; by sequence model)
- Neisseria gonorrhoeae (strain NCCP11945): rsmJ, Ribosomal RNA small subunit methyltransferase J (B4RIY4; by sequence model)
- Neisseria meningitidis serogroup A / serotype 4A (strain DSM 15465 / Z2491): rsmJ, Ribosomal RNA small subunit methyltransferase J (Q9JTE9; by sequence model)
- Neisseria meningitidis serogroup B (strain ATCC BAA-335 / MC58): rsmJ, Ribosomal RNA small subunit methyltransferase J (Q9JYF4; by sequence model)
- Neisseria meningitidis serogroup C (strain 053442): rsmJ, Ribosomal RNA small subunit methyltransferase J (A9M1A6; by sequence model)
- Neisseria meningitidis serogroup C / serotype 2a (strain ATCC 700532 / DSM 15464 / FAM18): rsmJ, Ribosomal RNA small subunit methyltransferase J (A1KV29; by sequence model)
- Nitrosococcus oceani (strain ATCC 19707 / BCRC 17464 / JCM 30415 / NCIMB 11848 / C-107): rsmJ, Ribosomal RNA small subunit methyltransferase J (Q3JC80; by sequence model)
- Pasteurella multocida (strain Pm70): rsmJ, Ribosomal RNA small subunit methyltransferase J (Q9CK31; by sequence model)
- Pectobacterium atrosepticum (strain SCRI 1043 / ATCC BAA-672) (Erwinia carotovora subsp. atroseptica): rsmJ, Ribosomal RNA small subunit methyltransferase J (Q6DB47; by sequence model)
- Pectobacterium carotovorum subsp. carotovorum (strain PC1): rsmJ, Ribosomal RNA small subunit methyltransferase J (C6DJB2; by sequence model)
- Photobacterium profundum (strain SS9): rsmJ, Ribosomal RNA small subunit methyltransferase J (Q6LLM4; by sequence model)
- Photorhabdus laumondii subsp. laumondii (strain DSM 15139 / CIP 105565 / TT01) (Photorhabdus luminescens subsp. laumondii): rsmJ, Ribosomal RNA small subunit methyltransferase J (Q7NA24; by sequence model)
- Proteus mirabilis (strain HI4320): rsmJ, Ribosomal RNA small subunit methyltransferase J (B4F016; by sequence model)
- Pseudoalteromonas atlantica (strain T6c / ATCC BAA-1087): rsmJ, Ribosomal RNA small subunit methyltransferase J (Q15Z03; by sequence model)
- Pseudoalteromonas translucida (strain TAC 125): rsmJ, Ribosomal RNA small subunit methyltransferase J (Q3IIA6; by sequence model)
- Pseudomonas aeruginosa (strain ATCC 15692 / DSM 22644 / CIP 104116 / JCM 14847 / LMG 12228 / 1C / PRS 101 / PAO1): rsmJ, Ribosomal RNA small subunit methyltransferase J (Q9HXW0; by sequence model)
- Pseudomonas aeruginosa (strain LESB58): rsmJ, Ribosomal RNA small subunit methyltransferase J (B7V2T3; by sequence model)
- Pseudomonas aeruginosa (strain UCBPP-PA14): rsmJ, Ribosomal RNA small subunit methyltransferase J (Q02RF2; by sequence model)
- Pseudomonas entomophila (strain DSM 28517 / CCUG 61470 / CECT 7985 / L48): rsmJ, Ribosomal RNA small subunit methyltransferase J (Q1IDU5; by sequence model)
- Pseudomonas fluorescens (strain ATCC BAA-477 / NRRL B-23932 / Pf-5): rsmJ, Ribosomal RNA small subunit methyltransferase J (Q4KHJ7; by sequence model)
- Pseudomonas fluorescens (strain Pf0-1): rsmJ, Ribosomal RNA small subunit methyltransferase J (Q3KHD6; by sequence model)
- Pseudomonas fluorescens (strain SBW25): rsmJ, Ribosomal RNA small subunit methyltransferase J (C3K4Q4; by sequence model)
- Pseudomonas paraeruginosa (strain DSM 24068 / PA7) (Pseudomonas aeruginosa (strain PA7)): rsmJ, Ribosomal RNA small subunit methyltransferase J (A6V1A8; by sequence model)
- Pseudomonas putida (strain ATCC 47054 / DSM 6125 / CFBP 8728 / NCIMB 11950 / KT2440): rsmJ, Ribosomal RNA small subunit methyltransferase J (Q88MQ7; by sequence model)
- Pseudomonas putida (strain ATCC 700007 / DSM 6899 / JCM 31910 / BCRC 17059 / LMG 24140 / F1): rsmJ, Ribosomal RNA small subunit methyltransferase J (A5W873; by sequence model)
- Pseudomonas putida (strain GB-1): rsmJ, Ribosomal RNA small subunit methyltransferase J (B0KS71; by sequence model)
- Pseudomonas putida (strain W619): rsmJ, Ribosomal RNA small subunit methyltransferase J (B1JBT2; by sequence model)
- Pseudomonas savastanoi pv. phaseolicola (strain 1448A / Race 6) (Pseudomonas syringae pv. phaseolicola (strain 1448A / Race 6)): rsmJ, Ribosomal RNA small subunit methyltransferase J (Q48F42; by sequence model)
- Pseudomonas syringae pv. syringae (strain B728a): rsmJ, Ribosomal RNA small subunit methyltransferase J (Q4ZWU6; by sequence model)
- Pseudomonas syringae pv. tomato (strain ATCC BAA-871 / DC3000): rsmJ, Ribosomal RNA small subunit methyltransferase J (Q886R2; by sequence model)
- Psychrobacter arcticus (strain DSM 17307 / VKM B-2377 / 273-4): rsmJ, Ribosomal RNA small subunit methyltransferase J (Q4FR06; by sequence model)
- Psychrobacter cryohalolentis (strain ATCC BAA-1226 / DSM 17306 / VKM B-2378 / K5): rsmJ, Ribosomal RNA small subunit methyltransferase J (Q1Q994)
- Psychromonas ingrahamii (strain DSM 17664 / CCUG 51855 / 37): rsmJ, Ribosomal RNA small subunit methyltransferase J (A1SYH7; by sequence model)
- Rhodopseudomonas palustris (strain ATCC BAA-98 / CGA009): rsmJ, Ribosomal RNA small subunit methyltransferase J (Q6N453; by sequence model)
- Rhodopseudomonas palustris (strain BisB5): rsmJ, Ribosomal RNA small subunit methyltransferase J (Q134B7; by sequence model)
- Rhodopseudomonas palustris (strain HaA2): rsmJ, Ribosomal RNA small subunit methyltransferase J (Q2IYG1; by sequence model)
- Rhodopseudomonas palustris (strain TIE-1): rsmJ, Ribosomal RNA small subunit methyltransferase J (B3QEZ3; by sequence model)
- Saccharophagus degradans (strain 2-40 / ATCC 43961 / DSM 17024): rsmJ, Ribosomal RNA small subunit methyltransferase J (Q21HF7; by sequence model)
- Salmonella agona (strain SL483): rsmJ, Ribosomal RNA small subunit methyltransferase J (B5F9F6; by sequence model)
- Salmonella arizonae (strain ATCC BAA-731 / CDC346-86 / RSK2980): rsmJ, Ribosomal RNA small subunit methyltransferase J (A9MLL7; by sequence model)
- Salmonella choleraesuis (strain SC-B67): rsmJ, Ribosomal RNA small subunit methyltransferase J (Q57IN4; by sequence model)
- Salmonella dublin (strain CT_02021853): rsmJ, Ribosomal RNA small subunit methyltransferase J (B5FKL3; by sequence model)
- Salmonella enteritidis PT4 (strain P125109): rsmJ, Ribosomal RNA small subunit methyltransferase J (B5R3Z4; by sequence model)
- Salmonella gallinarum (strain 287/91 / NCTC 13346): rsmJ, Ribosomal RNA small subunit methyltransferase J (B5RGT3; by sequence model)
- Salmonella heidelberg (strain SL476): rsmJ, Ribosomal RNA small subunit methyltransferase J (B4T8C7; by sequence model)
- Salmonella newport (strain SL254): rsmJ, Ribosomal RNA small subunit methyltransferase J (B4SWD9; by sequence model)
- Salmonella paratyphi A (strain AKU_12601): rsmJ, Ribosomal RNA small subunit methyltransferase J (B5BHN9; by sequence model)
- Salmonella paratyphi A (strain ATCC 9150 / SARB42): rsmJ, Ribosomal RNA small subunit methyltransferase J (Q5PJN8; by sequence model)
- Salmonella paratyphi B (strain ATCC BAA-1250 / SPB7): rsmJ, Ribosomal RNA small subunit methyltransferase J (A9MU21; by sequence model)
- Salmonella paratyphi C (strain RKS4594): rsmJ, Ribosomal RNA small subunit methyltransferase J (C0Q148; by sequence model)
- Salmonella schwarzengrund (strain CVM19633): rsmJ, Ribosomal RNA small subunit methyltransferase J (B4TYZ1; by sequence model)
- Salmonella typhi: rsmJ, Ribosomal RNA small subunit methyltransferase J (Q8Z270; by sequence model)
- Salmonella typhimurium (strain LT2 / SGSC1412 / ATCC 700720): rsmJ, Ribosomal RNA small subunit methyltransferase J (Q9X6G2; by sequence model)
- Serratia proteamaculans (strain 568): rsmJ, Ribosomal RNA small subunit methyltransferase J (A8GL03; by sequence model)
- Shewanella amazonensis (strain ATCC BAA-1098 / SB2B): rsmJ, Ribosomal RNA small subunit methyltransferase J (A1SBL0; by sequence model)
- Shewanella baltica (strain OS185): rsmJ, Ribosomal RNA small subunit methyltransferase J (A6WU68; by sequence model)
- Shewanella baltica (strain OS195): rsmJ, Ribosomal RNA small subunit methyltransferase J (A9KV34; by sequence model)
- Shewanella baltica (strain OS223): rsmJ, Ribosomal RNA small subunit methyltransferase J (B8ECV6; by sequence model)
- Shewanella denitrificans (strain OS217 / ATCC BAA-1090 / DSM 15013): rsmJ, Ribosomal RNA small subunit methyltransferase J (Q12I41; by sequence model)
- Shewanella frigidimarina (strain NCIMB 400): rsmJ, Ribosomal RNA small subunit methyltransferase J (Q07WD2; by sequence model)
- Shewanella halifaxensis (strain HAW-EB4): rsmJ, Ribosomal RNA small subunit methyltransferase J (B0TN76; by sequence model)
- Shewanella loihica (strain ATCC BAA-1088 / PV-4): rsmJ, Ribosomal RNA small subunit methyltransferase J (A3QJ65; by sequence model)
- Shewanella oneidensis (strain ATCC 700550 / JCM 31522 / CIP 106686 / LMG 19005 / NCIMB 14063 / MR-1): rsmJ, Ribosomal RNA small subunit methyltransferase J (Q8E8K6; by sequence model)
- Shewanella pealeana (strain ATCC 700345 / ANG-SQ1): rsmJ, Ribosomal RNA small subunit methyltransferase J (A8H9X0; by sequence model)
- Shewanella piezotolerans (strain WP3 / JCM 13877): rsmJ, Ribosomal RNA small subunit methyltransferase J (B8CV40; by sequence model)
- Shewanella putrefaciens (strain CN-32 / ATCC BAA-453): rsmJ, Ribosomal RNA small subunit methyltransferase J (A4Y1K3; by sequence model)
- Shewanella sediminis (strain HAW-EB3): rsmJ, Ribosomal RNA small subunit methyltransferase J (A8FPK4; by sequence model)
- Shewanella sp. (strain ANA-3): rsmJ, Ribosomal RNA small subunit methyltransferase J (A0L2I5; by sequence model)
- Shewanella sp. (strain MR-4): rsmJ, Ribosomal RNA small subunit methyltransferase J (Q0HDH6; by sequence model)
- Shewanella sp. (strain MR-7): rsmJ, Ribosomal RNA small subunit methyltransferase J (Q0HPQ7; by sequence model)
- Shewanella sp. (strain W3-18-1): rsmJ, Ribosomal RNA small subunit methyltransferase J (A1RQ25; by sequence model)
- Shewanella woodyi (strain ATCC 51908 / MS32): rsmJ, Ribosomal RNA small subunit methyltransferase J (B1KLA4; by sequence model)
- Shigella boydii serotype 18 (strain CDC 3083-94 / BS512): rsmJ, Ribosomal RNA small subunit methyltransferase J (B2U3P9; by sequence model)
- Shigella boydii serotype 4 (strain Sb227): rsmJ, Ribosomal RNA small subunit methyltransferase J (Q31VC8; by sequence model)
- Shigella dysenteriae serotype 1 (strain Sd197): rsmJ, Ribosomal RNA small subunit methyltransferase J (Q32AW6; by sequence model)
- Shigella flexneri: rsmJ, Ribosomal RNA small subunit methyltransferase J (Q7UAV7; by sequence model)
- Shigella flexneri serotype 5b (strain 8401): rsmJ, Ribosomal RNA small subunit methyltransferase J (Q0SZG8; by sequence model)
- Shigella sonnei (strain Ss046): rsmJ, Ribosomal RNA small subunit methyltransferase J (Q3YW34; by sequence model)
- Stutzerimonas stutzeri (strain A1501) (Pseudomonas stutzeri): rsmJ, Ribosomal RNA small subunit methyltransferase J (A4VN38; by sequence model)
- Thioalkalivibrio sulfidiphilus (strain HL-EbGR7): rsmJ, Ribosomal RNA small subunit methyltransferase J (B8GQ90; by sequence model)
- Tolumonas auensis (strain DSM 9187 / NBRC 110442 / TA 4): rsmJ, Ribosomal RNA small subunit methyltransferase J (C4LD58; by sequence model)
- Vibrio atlanticus (strain LGP32) (Vibrio splendidus (strain Mel32)): rsmJ, Ribosomal RNA small subunit methyltransferase J (B7VHB0; by sequence model)
- Vibrio campbellii (strain ATCC BAA-1116): rsmJ, Ribosomal RNA small subunit methyltransferase J (A7MU00; by sequence model)
- Vibrio cholerae serotype O1 (strain ATCC 39315 / El Tor Inaba N16961): rsmJ, Ribosomal RNA small subunit methyltransferase J (Q9KVR6; by sequence model)
- Vibrio cholerae serotype O1 (strain M66-2): rsmJ, Ribosomal RNA small subunit methyltransferase J (C3LPR5; by sequence model)
- Vibrio parahaemolyticus serotype O3:K6 (strain RIMD 2210633): rsmJ, Ribosomal RNA small subunit methyltransferase J (Q87TJ6; by sequence model)
- Vibrio vulnificus (strain CMCP6): rsmJ, Ribosomal RNA small subunit methyltransferase J (Q8DD95; by sequence model)
- Vibrio vulnificus (strain YJ016): rsmJ, Ribosomal RNA small subunit methyltransferase J (Q7MQD7; by sequence model)
- Yersinia enterocolitica serotype O:8 / biotype 1B (strain NCTC 13174 / 8081): rsmJ, Ribosomal RNA small subunit methyltransferase J (A1JSQ2; by sequence model)
- Yersinia pestis: rsmJ, Ribosomal RNA small subunit methyltransferase J (Q8ZA46; by sequence model)
- Yersinia pestis (strain Pestoides F): rsmJ, Ribosomal RNA small subunit methyltransferase J (A4TQY1; by sequence model)
- Yersinia pestis bv. Antiqua (strain Antiqua): rsmJ, Ribosomal RNA small subunit methyltransferase J (Q1C1A9; by sequence model)
- Yersinia pestis bv. Antiqua (strain Nepal516): rsmJ, Ribosomal RNA small subunit methyltransferase J (Q1CDI1; by sequence model)
- Yersinia pseudotuberculosis serotype I (strain IP32953): rsmJ, Ribosomal RNA small subunit methyltransferase J (Q664F4; by sequence model)
- Yersinia pseudotuberculosis serotype IB (strain PB1/+): rsmJ, Ribosomal RNA small subunit methyltransferase J (B2K6K6; by sequence model)
- Yersinia pseudotuberculosis serotype O:1b (strain IP 31758): rsmJ, Ribosomal RNA small subunit methyltransferase J (A7FP06; by sequence model)
- Yersinia pseudotuberculosis serotype O:3 (strain YPIII): rsmJ, Ribosomal RNA small subunit methyltransferase J (B1JHU7; by sequence model)

Literature: PMID:22079366
